C9
Organism: Homo sapiens

Complexes listed under this subunit:
C9 x22 [PDB; PDB:6dlw, PDB:5fmw, PDB:8de6]